MID2: innate immunity interactions
Curated in InnateDB. Organism: Homo sapiens.

- AQP1 interacts with MID2 (physical association). two hybrid, PMID 25416956
- BYSL interacts with MID2 (physical association). two hybrid, PMID 25416956
- SLC25A6 interacts with MID2 (physical association). two hybrid, PMID 25416956